Category: GPR56/114/64/112
Organism: Homo sapiens
Source: HPMR, subsubclass

Members (5):
ADGRG1, ADGRG2, ADGRG4, ADGRG5, ADGRG6